MNXR142948: Exchange reaction for deoxycholic acid

Reaction: deoxycholate [side 1] = deoxycholate [side 2]
Mass and charge balanced. Transport between compartments.
Compounds:
- deoxycholate (MNXM738432; chebi:23614), C24H39O4, charge -1, SMILES C[C@H](CCC(=O)[O-])[C@H]1CC[C@H]2[C@@H]3CC[C@@H]4C[C@H](O)CC[C@]4(C)[C@H]3C[C@H](O)[C@]12C

The same reaction in each source database:
- BiGG EX_dchac_e (Exchange reaction for deoxycholic acid): Deoxycholate [model boundary] = Deoxycholate [extracellular]
- BiGG SK_dchac_c (Sink for Deoxycholate): Deoxycholate [model boundary] = Deoxycholate [cytosol]
- ModelSEED rxn43262 (deoxycholate export): Deoxycholate [inside] = Deoxycholate [outside]
- VMH DCHACtex: deoxycholic acid [extracellular] => deoxycholic acid [periplasm]
